Pathway figure: Hypoxia-induced signaling pathway in placental apoptosis
Paper: Induction of the apoptotic pathway by oxidative stress in spontaneous preterm birth: Single nucleotide polymorphisms, maternal lifestyle factors and health status. Federica Tarquini, et al. Biomed Rep. 2018 Jul;9(1):81-89. PMC6007038, Figure 2
Possible Homo sapiens genes, matched automatically to the figure's text: CASP12, CASP3, CASP14, CASP10, CASP7, CASP8, CASP2, MAPK10, NOS2, STK24, CASP9, NOS1, CASP4, CASP1, CASP6, CASP5, MAPK8, NOS3, MAPK9

Caption: Schematic diagram detailing the hypoxia-induced signaling pathway in placental apoptosis. NOS, nitric oxide synthase; ROS, reactive oxygen species; JNK, c-Jun N-terminal kinase; MST3, mammalian STE20-like protein kinase 3, CASP3, caspase 3.
